Caption: (a) Examples of genes directly regulated by the two-component pathway PhoQ-PhoP in S. enterica and Y. pestis. The gene slyB is conserved, and directly regulated by PhoP, in both species. The genes rstA and psiE are conserved, but directly regulated by PhoP in only one of the two species. The directly regulated genes ugtL and y4126 are unique to S. enterica and Y. pestis, respectively. (b) Schematic of S. bongori and S. enterica chromosomes, each harboring a srfN ortholog. The horizontally-acquired SpiR-SsrB system, encoded on Salmonella pathogenicity island-2 (SPI-2) in S. enterica but not S. bongori, evolved to transcriptionally activate srfN. (b) De novo evolution of a response regulator binding site. SPI-2 encodes the two-component pathway SpiR-SsrB, which was acquired after the divergence of S. enterica from S. bongori. The gene srfN, ancestral to the Salmonella lineage, accumulated promoter mutations that enabled activation by SsrB, a transcriptional link that contributes to Salmonella virulence. The relevant portion of the srfN promoter is shown with conserved positions shaded grey and the region bound by SsrB in S. enterica underlined.
Paper: The Evolution of Two-Component Signal Transduction Systems. Emily J. Capra, et al. Annu Rev Microbiol. ;66:325-347. PMC4097194, F3
Pathway figure: The Evolution of Two-Component Signal Transduction Systems
